Identification of Pathway Deregulation – Gene Expression Based Analysis of Consistent Signal Transduction
Identification of Pathway Deregulation – Gene Expression Based Analysis of Consistent Signal Transduction. Jakub Mieczkowski, et al. PLoS One. 2012;7(7):e41541. PMC3405133, F3

The red color marks a higher expression in cancer samples, while the blue color represents a higher expression in a control group. The color scale represents the magnitude of changes. The green arrows represent consistent relations.

Candidate Homo sapiens genes, from OCR of the figure and alias matching: TCF7, TCF7L1, TCF7L2, MYC, LEF1, CCND1, JUN, FOS
